Compound: Biondinin E
KEGG compound C17852

[Properties]
  Formula: C23H30O7
  Exact mass: 418.1992
  Mol weight: 418.48

[Cross-references]
  PubChem: 163311854
